Complex: High-throughput cluster 339
Organism: Saccharomyces cerevisiae S288C
Source: YHTP2008, clusters from affinity purification and mass spectrometry

Subunits:
1. CYC3
2. YAT1